MNXR205098: reaction in the MetaNetX namespace

Reaction: (5Z,8Z,11Z)-eicosatrienoyl-CoA (MNXM1371778) + sn-glycerol 3-phosphate (MNXM66) = 1-Acylglycerol-3P-5,8,11-Eico (MNXM1560496) + CoA (MNXM727276)
Mass and charge balanced.
Compounds:
- (5Z,8Z,11Z)-eicosatrienoyl-CoA (MNXM1371778; chebi:234423), C41H64N7O17P3S, charge -4, SMILES CCCCCCCC/C=C\C/C=C\C/C=C\CCCC(=O)SCCNC(=O)CCNC(=O)[C@H](O)C(C)(C)COP(=O)([O-])OP(=O)([O-])OC[C@H]1O[C@@H](N2C=NC3=C2N=CN=C3N)[C@H](O)[C@@H]1OP(=O)([O-])[O-]
- sn-glycerol 3-phosphate (MNXM66; chebi:57597), C3H7O6P, charge -2, SMILES O=P([O-])([O-])OC[C@H](O)CO
- 1-Acylglycerol-3P-5,8,11-Eico (MNXM1560496; vmhM:M00453), C23H39O7P, charge -2, SMILES CCCCCCCCC=CCC=CCC=CCCCC(=O)OC[C@H](O)COP(=O)([O-])[O-]
- CoA (MNXM727276; chebi:57287), C21H32N7O16P3S, charge -4, SMILES CC(C)(COP(=O)([O-])OP(=O)([O-])OC[C@H]1O[C@@H](N2C=NC3=C2N=CN=C3N)[C@H](O)[C@@H]1OP(=O)([O-])[O-])[C@@H](O)C(=O)NCCC(=O)NCCS

The same reaction in each source database:
- VMH HMR_0512: Glycerol 3-phosphate + 5Z,8Z,11Z-Eicosatrienoyl Coenzyme A => Coenzyme A + 1-Acylglycerol-3P-5,8,11-Eico
